Organism: Homo sapiens
Specific function: Participates in the regulation of systemic glucose homeostasis, where it negatively regulates insulin granule biogenesis in pancreatic islet beta cells (By similarity). Also regulates glucagon granule production in pancreatic alpha cells (By similarity). Inhibits nuclear translocation of the transcriptional coregulator PHB2 and may enhance estrogen receptor alpha (ESR1) transcriptional activity in breast cancer cells (PubMed:19496786).
Domains: DUF1981 (PF09324), DCB (PF16213)

Associated metabolites:
Glucagon

Gene Ontology:
Biological process: actin cytoskeleton organization; regulation of ARF protein signal transduction; negative regulation of phosphatase activity
Cellular component: integral to membrane; transport vesicle membrane
Molecular function: guanyl-nucleotide exchange factor activity

References:
PMID 14574404, PMID 15489334, PMID 18691976, PMID 12168954, PMID 10574462, PMID 23186163, PMID 21269460, PMID 21406692, PMID 19496786

Protein: Brefeldin A-inhibited guanine nucleotide-exchange protein 3 (gene ARFGEF3, UniProt Q5TH69, HMDBP13583); also called ARFGEF family member 3